Oligopeptides
Rattus norvegicus, Comparative Toxicogenomics Database, MeSH D009842

Interactions in context:
- Oligopeptides inhibits the reaction [1-Methyl-4-phenylpyridinium results in increased activity of CASP3 protein] (PMID 25868679)
- Oligopeptides inhibits the reaction [1-Methyl-4-phenylpyridinium results in increased activity of CASP9 protein] (PMID 25868679)

Effects on cell and tissue processes:
- Oligopeptides inhibits the reaction [1-Methyl-4-phenylpyridinium results in decreased cell population proliferation], in PC12 Cells (PMID 25868679)
- Oligopeptides inhibits the reaction [1-Methyl-4-phenylpyridinium results in decreased neuron projection], in PC12 Cells (PMID 25868679)
- Oligopeptides results in increased neuron projection, in PC12 Cells (PMID 25868679)
